An enzyme

The enzyme described above: Deleted entry
EC 3.4.23.14
Class: Hydrolases > Acting on peptide bonds (peptidases) > Aspartic endopeptidases

## Comment
  Deleted entry: sorghum aspartic proteinase

## History
  EC 3.4.23.14 created 1978, modified 1981, deleted 1992
